Cisd2 (MGI:MGI:1914256)
Organism: Mus musculus
Type: Gene Ontology causal activity model

Other statements:
- Cisd2 (located in endoplasmic reticulum) [PMID 17376863]
- Cisd2 (located in perinuclear region of cytoplasm) [PMID 17376863]